Left side:
- dibromomethane: CHEBI:47077; formula CH2Br2, charge 0
- H2O [water]: CHEBI:15377; formula H2O, charge 0; SMILES O
Right side:
- 2 x bromide: CHEBI:15858; formula Br, charge -1; SMILES [Br-]
- 2 x H(+) [hydron]: CHEBI:15378; formula H, charge 1; SMILES [H+]
- formaldehyde: CHEBI:16842; formula CH2O, charge 0; SMILES C=O
Status: approved, chemically balanced.

Literature: PMID:16758275

These participants make up RHEA:87491: dibromomethane + H2O = 2 bromide + formaldehyde + 2 H(+)
